# RARalpha-NCOA1 activated retinoic acid receptor complex
Organism: Mus musculus
Complex Portal accession: CPX-667
Also called: NR1B1-NCOA1 complex; RAR-SRC1 complex; RARA-NCOA1 activated retinoic acid receptor complex
Assembly: Heterotetramer

Member of the nuclear receptor (NR) family of ligand-regulated transcription factor complexes controlling the expression of numerous genes with a role in cellular differentiation, proliferation and apoptosis. The all-trans retinoic acid receptor (Rara) is an important member of the nuclear receptor family because it forms heterodimers with many other receptors, including 9-cis retinoic acid receptors (retinoid X receptor, RXRs). Like other NRs, Rara contains DNA-binding and ligand-binding domains (DBD, LBD). In the absence of agonist, the complex recruits the corepressor proteins NCoR or SMRT and associated factors such as histone deacetylases or DNA-methyl transferases that may lead to an inactive condensed chromatin structure, preventing transcription. Upon ligand binding, RARs undergo a conformational change that results in the release of corepressors and transcriptional coactivators, such as Ncoa1, are recruited to the LBD which activates transcription.

Properties: Coactivator Ncoa1 contains an LXXLL motif (where X is any amino acid) which forms strong ligand-dependent interactions with members of the retinoic acid receptor superfamily of proteins.

Gene Ontology: RNA polymerase II regulatory region sequence-specific DNA binding (GO:0000977); transcription regulator complex (GO:0005667); retinoic acid binding (GO:0001972); positive regulation of transcription from RNA polymerase II promoter (GO:0045944); nuclear receptor activity (GO:0004879); retinoic acid-responsive element binding (GO:0044323)

Components:
- Rara (Retinoic acid receptor alpha, UniProt P11416), 2 copies
- Ncoa1 (Nuclear receptor coactivator 1, UniProt P70365), 2 copies

Ligands: all-trans-retinoic acid (CHEBI:15367)
Evidence: biological system reconstruction evidence based on orthology evidence used in manual assertion (ECO:0005544)
References: PMID 20543827, PMID 22642567